Endosulfan
Mystus vittatus, Comparative Toxicogenomics Database, MeSH D004726

Endosulfan results in increased expression of protein:
- GOT1, GPT (PMID 7245243)
